Transport systems of one family in the Transporter Classification Database (Holins).

Putative holin Gp29 of 116 aas and 2 TMSs (Catal√£o et al. 2012).
Example: Gp29 of mycobacterial phage Angel [Mycobacterial phage]
Protein: C5IYA9 - Gp29 - Mycobacterium phage Angel - 2 TMS

Holin of 116 aas and 2 TMSs.
Example: Holin of Mycobacterium phage Avocado
Protein: ASR77230.1 - holin - Mycobacterium phage Avocado - 2 TMS

Holin of 84 aas and 2 TMSs.
Example: Holin of Rhodococcus phage Trina
Protein: ASZ74906 - ASZ74906.1 hypothetical protein SEA_TRINA_92 - Rhodococcus phage Trina - 2 TMS

Putative holin of 84 aas and 2 TMSs.
Example: Holin of Rhodococcus phage REQ1
Protein: G9FHJ1 - Uncharacterized protein - Rhodococcus phage REQ1 - 2 TMS

Putative holin of 70 aas and 1 TMS.
Example: Putative holin of Amycolatopsis rifamycinica
Protein: WP_043784137.1 - hypothetical protein - Amycolatopsis rifamycinica - 1 TMS

Holin of 106 aas and 3 TMSs (Zhou et al. 2018).
Example: Viruses Heunggongvirae, Uroviricota Holin of Acinetobacter phage vB_AbaM_AB3P2
Protein: WOZ14995.1 - holin - Acinetobacter phage vB_AbaM_AB3P2 - 3 TMS

This is The Mycobacterial Phage PBI1 Gp36 Holin (Gp36 Hol) Family (TC 1.E.39).